Pathway figure: Why is Neuroimmunopharmacology crucial for the future of addiction research?
Paper: Why is Neuroimmunopharmacology crucial for the future of addiction research?. Mark R Hutchinson, et al. Neuropharmacology. ;76(0 0):10.1016/j.neuropharm.2013.05.039. PMC3858520, F1

Caption: a) The classic view of opioid reward suggests that opioids bind to neuronal opioid receptors resulting in the eventual activation of the cortico-mesolimbic-dopamine reward pathway and the presentation of associated reward behaviors. In this model, glia, such as astrocytes and microglia, are not accounted for, beyond their homeostatic roles.b) The recent appreciation of non-neuronal actions of opioids and opioid-induced proinflammatory glial activation necessitates additions to the solely neuronal hypotheses of opioid reward. The wealth of information of neuronal signaling and adaptations that occurs following opioid exposure and neuronal opioid receptor activation can now be complimented by the parallel TLR4-dependent activation of central immune signaling, and alteration of neuronal excitability due to a collection of opioid-TLR4 dependent glial adaptations. Collectively, the neuronal opioid receptor-dependent and complementary opioid-TLR4 dependent mechanisms produce a heightened opioid reward signal and ensuing presentation of altered behavior.
